Organism: Tinamus major (Great tinamou) (Tetrao major)

Member: Cytochrome c oxidase subunit 1, gene MT-CO1, UniProt O03554, EC 7.1.1.9
  4 Fe(II)-[cytochrome c] + O2 + 8 H(+)(in) => 4 Fe(III)-[cytochrome c] + 2 H2O + 4 H(+)(out) [RHEA:11436]
  Cofactors: heme, Cu cation
  Location: Mitochondrion inner membrane; Multi-pass membrane protein
  Evidence for the pathway: by similarity

Pathway: oxidative phosphorylation (energy metabolism) in Tinamus major (Great tinamou) (Tetrao major).
